Olfr1197 (MGI:MGI:3031031)
GO-CAM causal activity model. Organism: Mus musculus.

Annotated activities:
- Or4a27 acts causally upstream of or within sensory perception of smell [PMID 14611657]
- Or4a27 acts causally upstream of or within G protein-coupled receptor signaling pathway [PMID 14611657]
- Or4a27 has olfactory receptor activity [PMID 14611657]
Other statements:
- Or4a27 (located in membrane) [PMID 14611657]